Candidate Homo sapiens genes, from OCR of the figure and alias matching: MIR6857, SP1, PCNA

Caption: Summary of the mechanism of NCK1-AS1 in CC cells
Paper: LncRNA NCK1-AS1 promotes proliferation and induces cell cycle progression by crosstalk NCK1-AS1/miR-6857/CDK1 pathway. Haiyu Li, et al. Cell Death Dis. 2018 Feb;9(2):198. PMC5833418, F9
Pathway figure: Summary of the mechanism of NCK1-AS1 in CC cells
